Biosynthesis of Fe-S proteins in the apicoplast

Organism: Plasmodium falciparum 3D7
Source: Malaria Parasite Metabolic Pathways (MPMP)

Roles in the map and the genes that fill them:
- Adrenoredoxin reductase, putative: PF3D7_1139700 (adrenodoxin reductase, putative)
- CDGSH: PF3D7_0302700 (CDGSH iron-sulfur domain-containing protein, putative); PF3D7_0416700 (CDGSH iron-sulfur domain-containing protein, putative)
- CDGSH: PF3D7_1022900 (COX13 CDGSH iron-sulfur domain-containing protein, putative)
- Cysteine desulfurase: PF3D7_0716600 (cysteine desulfurase)
- Cysteine desulfurase: PF3D7_0727200 (cysteine desulfurase ISCS)
- ferredoxin: PF3D7_1318100 (ferredoxin, putative)
- Ferredoxin reductase-like protein; Rieske [2Fe=2S] domain: PF3D7_0720400 (ferrodoxin reductase-like protein)
- Ferredoxin-NADP+ reductase: PF3D7_0623200 (ferredoxin--NADP reductase)
- Fe-S cluster assembly protein SUFB: PF3D7_API04700 (iron-sulfur cluster assembly protein SUFb)
- glutamate synthase [NADH], putative: PF3D7_1435300
- HCF101: PF3D7_1128500 (Fe-S cluster assembly factor hcf101, putative)
- Lipoate protein ligase: PF3D7_0823600 (lipoate-protein ligase B, FTO)
- NiFU: PF3D7_0921400 (NifU-like scaffold protein)
- SUFA: PF3D7_0522700 (iron-sulfur cluster assembly protein SUFA)
- SufB/D: PF3D7_1103400 (sulfur cluster assembly protein SufD)
- SufC: PF3D7_1413500 (ABC transporter I family member 1 FeS assembly ATPase SufC)
- SufE: PF3D7_0206100 (cysteine desulfuration protein SufE)
- SufS: PF3D7_0716600 (cysteine desulfurase)
- sulfhydryl oxidase: PF3D7_1242000 (sulfhydryl oxidase, putative)

Category: Physiology > Apicoplast functions
